salicylate degradation II

Source: MetaCyc pathway diagram

Processes:
1. O2 + H+ + salicylate + NADH => NAD+ + H2O + gentisate
   catalysed by: salicylate-5-hydroxylase (NagH, NagG)

Identifier: PWY-6224
